Relations of Homo sapiens SLC6A4 in HumanCyc, through Pathway Commons
Pathway Commons derived these pairs by rule from the database's reactions. Any PMIDs belong to those reactions, and may not test the pair.

SLC6A4 catalyses a step that follows the step catalysed by ATP1A1 [PMID 2430951, 2477373, 2559024, 2838329, 7681602, 8798450 and 14 more]; ATP1A2 [PMID 2430951, 2477373, 2559024, 2838329, 7681602, 8798450 and 14 more]; ATP1A3 [PMID 2430951, 2477373, 2559024, 2838329, 7681602, 8798450 and 14 more]; ATP1A4 [PMID 2430951, 2477373, 2559024, 2838329, 7681602, 8798450 and 14 more]; ATP1B1 [PMID 2430951, 2477373, 2559024, 2838329, 7681602, 8798450 and 14 more]; ATP1B2 [PMID 2430951, 2477373, 2559024, 2838329, 7681602, 8798450 and 14 more]; ATP1B3 [PMID 2430951, 2477373, 2559024, 2838329, 7681602, 8798450 and 14 more]; FXYD2 [PMID 2430951, 2477373, 2559024, 2838329, 7681602, 8798450 and 10 more]; NKAIN1; NKAIN2; NKAIN3; NKAIN4; SLC24A2 [PMID 9478004, 10484410, 10662833, 11294880, 12379639, 12719981 and 1 more]; SLC24A3 [PMID 9478004, 10484410, 10662833, 11294880, 12379639, 12719981 and 1 more]; SLC24A4; SLC24A5; SLC8A1; SLC8A2 [PMID 2484986, 12406570, 12719981].
SLC6A4 catalyses a step that precedes the step catalysed by AANAT [PMID 7681602, 8661026, 10722724, 12719981, 17506858, 17726476]; ATP1A1 [PMID 2430951, 2477373, 2559024, 2838329, 7681602, 8798450 and 14 more]; ATP1A2 [PMID 2430951, 2477373, 2559024, 2838329, 7681602, 8798450 and 14 more]; ATP1A3 [PMID 2430951, 2477373, 2559024, 2838329, 7681602, 8798450 and 14 more]; ATP1A4 [PMID 2430951, 2477373, 2559024, 2838329, 7681602, 8798450 and 14 more]; ATP1B1 [PMID 2430951, 2477373, 2559024, 2838329, 7681602, 8798450 and 14 more]; ATP1B2 [PMID 2430951, 2477373, 2559024, 2838329, 7681602, 8798450 and 14 more]; ATP1B3 [PMID 2430951, 2477373, 2559024, 2838329, 7681602, 8798450 and 14 more]; FXYD2 [PMID 2430951, 2477373, 2559024, 2838329, 7681602, 8798450 and 10 more]; MAOA [PMID 2764901, 6408492, 7681602, 8211186, 8920635, 9653080 and 6 more]; NKAIN1; NKAIN2; NKAIN3; NKAIN4; SLC24A2 [PMID 9478004, 10484410, 10662833, 11294880, 12379639, 12719981 and 1 more]; SLC24A3 [PMID 9478004, 10484410, 10662833, 11294880, 12379639, 12719981 and 1 more]; SLC24A4; SLC24A5 [PMID 7681602, 17506858, 17726476, 18166528, 23010199, 23364476]; SLC8A1; SLC8A2 [PMID 2484986, 12406570, 12719981]; SULT1A3 [PMID 17908235].
SLC6A4 controls transport of the chemical serotonin(1+) [PMID 7681602, 12719981, 17506858, 17726476]; sodium(1+) [PMID 7681602, 17506858, 17726476].